Chronic LY341495 on Hippocampal mTORC1 Signaling in Mice with Chronic Unpredictable Stress-Induced Depression
Effects of Chronic LY341495 on Hippocampal mTORC1 Signaling in Mice with Chronic Unpredictable Stress-Induced Depression. Mi Kyoung Seo, et al. Int J Mol Sci. 2022 Jun;23(12):6416. PMC9224204, F4

Putative signaling pathway underlying the antidepressant actions of LY341495 in the hippocampus. LY341495 increases extracellular glutamate release, thereby inducing BDNF release. BDNF stimulates the TrkB receptor and downstream signaling pathways PI3K/Akt and MAPK, in turn activating mTORC1 signaling. mTORC1 activates p70S6K and inhibits 4E-BP-1, thereby increasing the translation of transcripts encoding the synaptic proteins PSD-95 and GluA1 (which enhance AMPA receptor transmission). The synaptic plasticity is thus enhanced, and, overall, this process is associated with the antidepressant effects of LY341495. The molecular pathway marked in red are the pathway observed in the current study. Akt, protein kinase B; AMPA, α-amino-3-hydroxy-5-methylisoxazole-4-propionic acid; BDNF, brain-derived neurotrophic factor; Ca2+, calcium; eIF4E, eukaryotic translation initiation factor 4E; eIF4B, eukaryotic translation initiation factor 4B; ERK, extracellular signal-regulated kinase; GluA1, AMPA receptor subunit GluA1; MEK, MAP/ERK kinase; mGlu2/3, metabotropic glutamate 2/3; mTORC1, mechanistic target of rapamycin complex 1; p70S6K, p70S6 kinase; PI3K, phosphatidyl inositol-3 kinase; PSD-95, postsynaptic density-95; S6, small ribosomal protein 6; TrKB, tropomyosin-related kinase B; 4E-BP-1, eukaryotic translation initiation factor 4E (eIF4E)-binding protein 1. Original illustration created by MK Seo using BioRender (biorender.com, accessed on 15 May 2022).

Automatic matches of the figure's words to Homo sapiens gene names (unchecked): BDNF, EIF4E, EIF4B
